# Major Spliceosomal B complex
Organism: Homo sapiens
Complex Portal accession: CPX-26435
Also called: B spliceosome complex
Assembly: Hetero60-mer

Spliceosomal B complex: a key intermediate assembly prior to becoming the catalytically activated B (B-act) complex. The spliceosome executes pre-mRNA splicing through a highly dynamic series of compositional and conformational transitions encompassing assembly, activation, catalysis and disassembly of a highly dynamic structure, involving the binding and release of the small nuclear RNAs (snRNA) and protein factors which remove intronic sequence from pre-mRNA. Spliceosome stages are characterized as E, A, B and remodelling of the pre-catalytic spliceosome (B complex) into the activated spliceosome (Bact complex) and subsequently, the catalytically activated C* spliceosome to carry out two RNA-catalysed transesterification reactions that lead to intron removal and splicing together of the flanking exon sequences.

Properties: The role of SNRNP27, RBM42, USP39, SNRNP40 and DDX23, key participants in the pre-B spliceosome is unclear in the B splceosome (this complex). In addition to the core components of the B spliceosome, several other factors, possibly context-specific include: WBP4, BUD31, TCERG1, ZMAT2, UBL5, MFAP1, PPIH, PRPF38A, SMU1, IK (See PDB: 5O9Z, 8QO9).

Gene Ontology: spliceosomal complex (GO:0005681); nucleus (GO:0005634); mRNA splicing, via spliceosome (GO:0000398); precatalytic spliceosome (GO:0071011)

Components:
precursor messenger RNA (CHEBI:139356)
PRPF4 (U4/U6 small nuclear ribonucleoprotein Prp4, UniProt O43172), 1 copy
SART1 (U4/U6.U5 tri-snRNP-associated protein 1, UniProt O43290), 1 copy
PRPF3 (U4/U6 small nuclear ribonucleoprotein Prp3, UniProt O43395), 1 copy
SF3B1 (Splicing factor 3B subunit 1, UniProt O75533), 1 copy
SNRNP200 (U5 small nuclear ribonucleoprotein 200 kDa helicase, UniProt O75643), 1 copy
PRPF6 (Pre-mRNA-processing factor 6, UniProt O94906), 1 copy
LSM8 (U6 snRNA-associated Sm-like protein LSm8, UniProt O95777), 1 copy
SNRPB2 (U2 small nuclear ribonucleoprotein B'', UniProt P08579), 1 copy
SNRPA1 (U2 small nuclear ribonucleoprotein A', UniProt P09661), 1 copy
SNRPB (Small nuclear ribonucleoprotein-associated proteins B and B', UniProt P14678), 3 copies
SNU13 (NHP2-like protein 1, UniProt P55769), 1 copy
SNRPE (Small nuclear ribonucleoprotein E, UniProt P62304), 3 copies
SNRPF (Small nuclear ribonucleoprotein F, UniProt P62306), 3 copies
SNRPG (Small nuclear ribonucleoprotein G, UniProt P62308), 3 copies
LSM3 (U6 snRNA-associated Sm-like protein LSm3, UniProt P62310), 1 copy
LSM6 (U6 snRNA-associated Sm-like protein LSm6, UniProt P62312), 1 copy
SNRPD1 (Small nuclear ribonucleoprotein Sm D1, UniProt P62314), 3 copies
SNRPD2 (Small nuclear ribonucleoprotein Sm D2, UniProt P62316), 3 copies
SNRPD3 (Small nuclear ribonucleoprotein Sm D3, UniProt P62318), 3 copies
TXNL4A (Thioredoxin-like protein 4A, UniProt P83876), 1 copy
SF3A3 (Splicing factor 3A subunit 3, UniProt Q12874), 1 copy
SF3B2 (Splicing factor 3B subunit 2, UniProt Q13435), 1 copy
EFTUD2 (116 kDa U5 small nuclear ribonucleoprotein component, UniProt Q15029), 1 copy
SF3B3 (Splicing factor 3B subunit 3, UniProt Q15393), 1 copy
SF3B4 (Splicing factor 3B subunit 4, UniProt Q15427), 1 copy
SF3A2 (Splicing factor 3A subunit 2, UniProt Q15428), 2 copies
SF3A1 (Splicing factor 3A subunit 1, UniProt Q15459), 1 copy
USP39 (Ubiquitin carboxyl-terminal hydrolase 39, UniProt Q53GS9), 1 copy
PRPF8 (Pre-mRNA-processing-splicing factor 8, UniProt Q6P2Q9), 1 copy
SNRNP27 (U4/U6.U5 small nuclear ribonucleoprotein 27 kDa protein, UniProt Q8WVK2), 1 copy
PRPF31 (U4/U6 small nuclear ribonucleoprotein Prp31, UniProt Q8WWY3), 1 copy
SNRNP40 (U5 small nuclear ribonucleoprotein 40 kDa protein, UniProt Q96DI7), 1 copy
RBM42 (RNA-binding protein 42, UniProt Q9BTD8), 1 copy
DDX23 (Probable ATP-dependent RNA helicase DDX23, UniProt Q9BUQ8), 1 copy
SF3B5 (Splicing factor 3B subunit 5, UniProt Q9BWJ5), 1 copy
LSM7 (U6 snRNA-associated Sm-like protein LSm7, UniProt Q9UK45), 1 copy
LSM2 (U6 snRNA-associated Sm-like protein LSm2, UniProt Q9Y333), 1 copy
SF3B6 (Splicing factor 3B subunit 6, UniProt Q9Y3B4), 1 copy
LSM5 (U6 snRNA-associated Sm-like protein LSm5, UniProt Q9Y4Y9), 1 copy
LSM4 (U6 snRNA-associated Sm-like protein LSm4, UniProt Q9Y4Z0), 1 copy
RNA URS0000631BD4_9606, 1 copy
RNA URS00006767A8_9606, 1 copy
RNA URS00006A1489_9606, 1 copy
RNA URS0000715A86_9606, 1 copy

Reactome: R-HSA-77506
PDB structures: 3SIU, 4KIT, 3JCR
EMDB maps: EMD-6581
hu.MAP: huMAP3_04033.1
Evidence: biological system reconstruction evidence based on inference from background scientific knowledge used in manual assertion (ECO:0005547)
References: PMID 28781166, PMID 38383864, PMID 31476650, PMID 39068178, PMID 36526860